The Organo Anion Transporter (OAT) Family (TC 2.A.60)
=====================================================

Transporter Classification Database family. Class 2: Electrochemical Potential-driven Transporters; subclass 2.A: Porters (uniporters, symporters, antiporters). Superfamily: Major Facilitator (MFS) Superfamily.

Proteins of the OAT family (solute carrier family 21 (previously called SLC21A; more recently designated SLCO by the HUGO Gene Nomenclature Committee) catalyze the Na+-independent facilitated transport of fairly large amphipathic organic anions (and less frequently neutral or cationic drugs) such as bromosulfobromophthalein, prostaglandins, conjugated and unconjugated bile acids (taurocholate and cholate, respectively), steroid conjugates such as estrone-sulfate and dehydroepiandrosterone-sulfate (Rižner et al. 2017), thyroid hormones, anionic oligopeptides, drugs, toxins and other xenobiotics (Hong 2013). Among the well characterized substrates are numerous drugs including statins, angiotensin-converting enzyme inhibitors, angiotensin receptor blockers, antibiotics, antihistaminics, antihypertensives and anticancer drugs (Hagenbuch and Stieger 2013). There are six mammalian OAT families (Hagenbuch and Stieger 2013). Fluorescein is a general OAT family substrate (Patik et al. 2015), but Hagenbuch and Gui 2008 have summarized the general features and substrates of the eleven human OATPs, and Jetter and Kullak-Ublick 2019 have summarized the interplay between various transporters of drugs, xenobiotics and bile salts. Differences in the structures, tissue distribution, substrates, and roles in liver diseases of OATs have been reviewed (Li et al. 2019).

The various paralogues in a mammal have differing but overlapping substrate specificities and tissue distributions as summarized by Hagenbuch and Meier (2003). These authors also provide a phylogenetic tree of the mammalian members of the family, showing that they fall into five recognizable subfamilies, four of which exhibit deep branching sub-subfamilies. However, all sequences within a subfamily are >60% identical while those between subfamilies are >40% identical (Hagenbuch and Meier, 2003). Therefore, these mammalian proteins are all included within a single subfamily of the TC system (TC #2.A.60.1). The detailed substrates transported and their affinities are presented by Hagenbuch and Meier (2003). As also shown by Hagenbuch and Meier, all but one (OatP4a1) of the mammalian homologues cluster together, separately from all other animal (insect and worm) homologues. OAT family homologues have been found in other animals but not outside of the animal kingdom. Four OATs tested positive for uptake of one or more thyroid hormone substrates, particularly hSLC22A11 showed robust (3-fold over control) uptake of T4. Uptake of sulfated iodothyronines was strongly (up to 17-fold) induced by some SLC22s, most notably SLC22A8, hSLC22A9, mSLC22A27 and mSLC22A29 [h = human; m = mouse].

Finally, the zebrafish orthologues of SLC22A6/8 drOatx and drSlc22a6l also transported almost all (sulfated) iodothyronines tested. The OAT inhibitors, lesinurad and probenecid, inhibited most SLC22 proteins (Chen et al. 2023).

These transporters have been characterized primarily in mammals, but characterized homologues are present in D. melanogaster (Eraly et al. 2004; Chahine et al. 2012), A. gambiae, and C. elegans. The mammalian OAT family proteins exhibit a high degree of tissue specificity. Mammalian homologues consist of 640-722 amino acyl residues and possess 12 TMSs. They may catalyze electrogenic anion uniport or more frequently, anion exchange. Conformational changes of the multispecific organic anion transporter 1 (OAT1/SLC22A6) has suggested a molecular mechanism for initial stages of drug and metabolite transport (Tsigelny et al., 2011). The OAT family is a distant family within the MFS. Regulation of expression and function of OATps has been described (Svoboda et al., 2011). In the OATP proteins, TM1/2-TM7 interactions influence the inner pocket accessibility, while TM1/2-TM11 salt bridges control the substrate binding stability (Tonduru et al. 2022). Advances on the regulation of organic anion transporters have been reviewed (Yu and You 2024). fb-PMT is a novel anticancer thyrointegrin αvß3 antagonist that inhibits several ABC, OAT and OCT transporters (Fujioka et al. 2023).

The generalized transport reaction catalyzed by members of the OAT family is: Anion (in) → Anion (out) or Anion1 (in) + Anion2 (out) → Anion1 (out) + Anion2 (in).